myosin XVI
KEGG ortholog K17481
Symbol: MYO16

Pathways
- Motor proteins (map04814)

Functional classification
- KEGG Orthology (KO) > Brite Hierarchies > Protein families: metabolism > Protein phosphatases and associated proteins
- KEGG Orthology (KO) > Brite Hierarchies > Protein families: signaling and cellular processes > Cytoskeleton proteins
- Protein phosphatases and associated proteins > Protein serine/threonine phosphatases > Phosphoprotein phosphatases (PPPs) > Protein phosphatase-1 > PP1-interacting proteins (PIPs)
- Cytoskeleton proteins > Eukaryotic cytoskeleton proteins > Actin filaments / Microfilaments > Actin-binding proteins > Myosins

Genes in model organisms
- Homo sapiens (human): MYO16
- Mus musculus (house mouse): Myo16
- Rattus norvegicus (rat): Myo16
- Danio rerio (zebrafish): myo16

Cross-references
- GO: 0003774

References
- Patel KG et al. Myr 8, a novel unconventional myosin expressed during brain development associates with the protein phosphatase catalytic subunits 1alpha and 1gamma1. J Neurosci 21:7954-68 (2001) doi:10.1523/JNEUROSCI.21-20-07954.2001
